Organism: Homo sapiens
Category: Metabolite Pathway / Drug Action

## Compounds and other labels in the diagram
Nebivolol

Pathway: Nebivolol Drug Metabolism Action Pathway (SMP0143932, PW145600)